Organism: Drechslerella dactyloides (Nematode-trapping fungus) (Arthrobotrys dactyloides)

Sub-pathway: (R)-mevalonate from acetyl-CoA
Step 1 of 3: Acetyl-CoA acetyltransferase Dda_8119, gene Dda_8119, UniProt A0AAD6NF83, EC 2.3.1.9
  2 acetyl-CoA => acetoacetyl-CoA + CoA [RHEA:21036]
  Evidence for the pathway: by similarity

Pathway: (R)-mevalonate biosynthesis (metabolic intermediate biosynthesis) in Drechslerella dactyloides (Nematode-trapping fungus) (Arthrobotrys dactyloides).
